Pathway figure: Mycolic acid biosynthetic pathway
Paper: Phosphorylation of the Mycobacterium tuberculosis β-Ketoacyl-Acyl Carrier Protein Reductase MabA Regulates Mycolic Acid Biosynthesis. Romain Veyron-Churlet, et al. J Biol Chem. 2010 Apr 23;285(17):12714-12725. PMC2857119, F1

Caption: Mycolic acid biosynthetic pathway. The malonyl-CoA:ACP transacylase mtFabD converts malonyl-CoA into malonyl-ACP, providing the elongation building blocks for the FAS-II. Cycles of elongation are initiated by the condensation of the FAS-I acyl-CoA products with malonyl-ACP, a reaction catalyzed by the β-ketoacyl-ACP synthase mtFabH. The second step in the elongation cycle is performed by the NADPH-dependent β-ketoacyl-ACP reductase MabA, generating a β-hydroxyacyl-ACP intermediate, which is subsequently dehydrated by the β-hydroxyacyl-ACP dehydratase HadABC to form a trans-Δ2-enoyl-ACP. The final step in the elongation is carried out by the NADH-dependent enoyl-ACP reductase InhA. Subsequent rounds of elongation are initiated by the elongation condensing enzymes KasA and KasB, giving raise to meromycolic acids, which are condensed with C26 acyl-CoAs by the termination condensing enzyme Pks13 to form mycolic acids.
